Muc5ac (MGI:MGI:104697)
Organism: Mus musculus
Type: Gene Ontology causal activity model

Annotated activities:
- Muc5ac acts causally upstream of or within maintenance of lens transparency [PMID 23272068]
- Muc5ac has protein binding; input Tff1 [PMID 10611155]
Other statements:
- Muc5ac (located in extracellular region) [PMID 23272068]
- Muc5ac (located in mucus layer) [GO_REF:0000008]